Pathway figure: Diagram of glycolytic signaling pathway in senescent cells
Paper: Metabolic reprogramming in cancer and senescence. Yuzhu Zhang, et al. MedComm (2020). 2025 Mar;6(3). PMC11879902, F4
Text mining of the figure suggests these Homo sapiens genes: MYC, MDM2, LDHA, IRS2, IRS1, HK2, TIGAR

Caption: Diagram of glycolytic signaling pathway in senescent cells. The massive oxidation of lactate to generate pyruvate in senescent cells promotes oxidative phosphorylation to generate large amounts of ROS, causing intracellular DNA damage. This figure is drawn by the Figdraw online platform, thanks to Figdraw (https://www.figdraw. com/static/index.html#/)
